Relations of Homo sapiens SGCE in Comparative Toxicogenomics Database, through Pathway Commons

SGCE is affected by Arsenic [PMID 25304211]; aristolochic acid A [PMID 33212167]; benzo[a]pyrene [PMID 27901495]; copper(II) sulfate [PMID 19549813]; cyclosporin A [PMID 25562108, 27989131]; dicrotophos [PMID 28302478]; doxorubicin [PMID 29803840]; folic acid [PMID 21867686]; gallic acid [PMID 34408198]; picoxystrobin [PMID 33512557]; sodium arsenite [PMID 34032870]; sunitinib [PMID 31533062]; tert-butyl hydroperoxide [PMID 15336504]; trichostatin A [PMID 24935251]; triclosan [PMID 34523531]; valproic acid [PMID 23179753, 25979313, 27188386, 29154799].